Data on one enzyme class from the literature (BRENDA)

Weitnauer, G.; Gaisser, S.; Trefzer, A.; Stockert, S.; Westrich, L.; Quiros, L.M.; Mendez, C.; Salas, J.A.; Bechthold, A. An ATP-binding cassette transporter and two rRNA methyltransferases are involved in resistance to avilamycin in the producer organism Streptomyces viridochromogenes Tü57 (2001), Antimicrob. Agents Chemother., 45, 690-695.
Organisms: Streptomyces viridochromogenes, Streptomyces viridochromogenes Tu57
Cloning: expressed in Streptomyces lividans TK66 or Escherichia coli [Streptomyces viridochromogenes]
Purification: purified as fusion protein [Streptomyces viridochromogenes]

Mosbacher, T.G.; Bechthold, A.; Schulz, G.E. Structure and function of the antibiotic resistance-mediating methyltransferase AviRb from Streptomyces viridochromogenes (2005), J. Mol. Biol., 345, 535-545.
Organisms: Streptomyces viridochromogenes
Natural substrates and products: S-adenosyl-L-methionine + uridine2479 in 23S rRNA -> S-adenosyl-L-homocysteine + 2'-O-methyluridine2479 in 23S rRNA (AviRb from Streptomyces viridochromogenes methylates the 2'-O atom of uridine2479 of the 23S ribosomal RNA in Gram-positive bacteria and thus mediates resistance to the oligosaccharide antibiotic avilamycin)
Substrates and products: S-adenosyl-L-methionine + uridine2479 in 23S rRNA -> S-adenosyl-L-homocysteine + 2'-O-methyluridine2479 in 23S rRNA
Variants: E234A (20% of wild-type activity); E234Q (70% of wild-type activity); N139A (less than 5% of wild-type activity); N262A (less than 5% of wild-type activity); N262Q (60% of wild-type activity); R145A (less than 5% of wild-type activity); T135V (110% of wild-type activity)
Subunits: dimer (2 * 31602, calculated from sequence)
Molecular weight: 31602 Da (2 * 31602, calculated from sequence); 60000 Da (dynamic light scattering); 67000 Da (gel filtration)
Stability: AviRb solutions with concentrations above about 0.5 mg/ml are unstable at ionic strengths below 0.3
Crystal structure: hanging-drop vapour-diffusion method at 20°C. Crystals obtained belong to space group P4(1)2(1)2 and contained two subunits of AviRb per crystallographic asymmetric unit
Cloning: expressed in Escherichia coli as an N-terminal GST-fusion protein that is subsequently cleaved with thrombin

Treede, I.; Jakobsen, L.; Kirpekar, F.; Vester, B.; Weitnauer, G.; Bechthold, A.; Douthwaite, S. The avilamycin resistance determinants AviRa and AviRb methylate 23S rRNA at the guanosine 2535 base and the uridine 2479 ribose (2003), Mol. Microbiol., 49, 309-318.
Organisms: Streptomyces viridochromogenes
Natural substrates and products: S-adenosyl-L-methionine + uridine2479 in 23S rRNA -> S-adenosyl-L-homocysteine + 2'-O-methyluridine2479 in 23S rRNA (AviRb modifies the 2'-O-ribose position of nucleotide uridine2479 within helix 89)
Substrates and products: S-adenosyl-L-methionine + uridine2479 in 23S rRNA -> S-adenosyl-L-homocysteine + 2'-O-methyluridine2479 in 23S rRNA (AviRb modifies the 2'-O-ribose position of nucleotide uridine2479 within helix 89. The exact position of the modification is conformed by MALDI mass spectrometry, a single methyl group is added. No methylation activity with 16S rRNA)
pH optimum: 7.5 (assay at)
Temperature optimum: 37 °C (assay at)

Ahmad, R.; Tousif, M.; Nazir, M.; Yaqoob, A.; Shah, S.; Zengin, G.; Uba, A.; Muhammad, S. Marine Streptomyces sp. PGC 39 A treasure trove of new antimicrobial agents, macrolidycin, and pyrachlomycin (2024), Food Biosci., 57, 103600.
Organisms: Streptomyces viridochromogenes
Inhibitors (-): macrolidycin (binding energies of -7.32 kcal/mol, compound inhibits the growth of a Streptomyces viridochromogenes and Mucor miehei); pyrachlomycin (binding energies of -6.32 kcal/mol, compound inhibits the growth of a Streptomyces viridochromogenes and Mucor miehei)

Enzyme: EC 2.1.1.208: 23S rRNA (uridine2479-2'-O)-methyltransferase.
Synonyms: AviRb
Weitnauer 2001, Protein: aviRb (Q9F5K6) (strain Tü57) [Streptomyces viridochromogenes, Streptomyces viridochromogenes Tu57]
Weitnauer 2001, Names used: AviRb [Streptomyces viridochromogenes]
Mosbacher 2005, Protein: aviRb (Q9F5K6)
Mosbacher 2005, Names used: AviRb
Treede 2003, Protein: aviRb (Q9F5K6)
Treede 2003, Names used: AviRb
Ahmad 2024, Protein: aviRb (Q9F5K6)
Ahmad 2024, Names used: 23S rRNA (uridine(2479)-2'-O)-methyltransferase